Regulon: PdxW regulon
Species: Burkholderia pseudomallei K96243
Database: RegPrecise 3
Biological process: Pyridoxine/pyridoxal homeostasis
Effector: Pyridoxal-5-phosphate
Regulator family: GntR/MocR
Regulator locus tag: BPSS0726
Regulog: PdxW - Burkholderia
Regulator type: Transcription factor
Size: 1 genes in 1 operons
Method: comparative genomics reconstruction; positions are relative to the first gene's start codon

Regulated operons:
- pdxO. Sites: CGTGGCTCCAA-(13)-CATGGATCTAT-(2)-ATGGTGCCACA at -103 (score 11.6); CATGGTGCCAC-(13)-TCGAGCTCTTC-(2)-AACGAACATGC at -67 (score 8.3). Genes: pdxO (BPSS0727): Pyridoxamine 5'-phosphate oxidase-related, FMN-binding.
